Organism: Homo sapiens
Category: Metabolite Pathway / Metabolic

## Compounds and other labels in the diagram
Amino acids; Protein

Pathway: Artemisia douglasiana pollen Drug Metabolism (SMP0128601)